Equation: D-ribitol 5-phosphate + NADP(+) = D-ribulose 5-phosphate + NADPH + H(+)
Left side:
- D-ribitol 5-phosphate [D-ribitol 5-phosphate(2−)]: CHEBI:57695; formula C5H11O8P, charge -2; SMILES O=P([O-])([O-])OC[C@@H](O)[C@@H](O)[C@@H](O)CO
- NADP(+) [NADP(3−)]: CHEBI:58349; formula C21H25N7O17P3, charge -3; SMILES NC(=O)c1ccc[n+]([C@@H]2O[C@H](COP(=O)([O-])OP(=O)([O-])OC[C@H]3O[C@@H](n4cnc5c(N)ncnc54)[C@H](OP(=O)([O-])[O-])[C@@H]3O)[C@@H](O)[C@H]2O)c1
Right side:
- D-ribulose 5-phosphate [D-ribulose 5-phosphate(2−)]: CHEBI:58121; formula C5H9O8P, charge -2; SMILES O=C(CO)[C@H](O)[C@H](O)COP(=O)([O-])[O-]
- NADPH [NADPH(4−)]: CHEBI:57783; formula C21H26N7O17P3, charge -4; SMILES NC(=O)C1=CN([C@@H]2O[C@H](COP(=O)([O-])OP(=O)([O-])OC[C@H]3O[C@@H](n4cnc5c(N)ncnc54)[C@H](OP(=O)([O-])[O-])[C@@H]3O)[C@@H](O)[C@H]2O)C=CC1
- H(+) [hydron]: CHEBI:15378; formula H, charge 1; SMILES [H+]
Reaction SMILES (left to right): O=P([O-])([O-])OC[C@@H](O)[C@@H](O)[C@@H](O)CO.NC(=O)C1=CC=C[N+]([C@@H]2O[C@H](COP(=O)([O-])OP(=O)([O-])OC[C@H]3O[C@@H](N4C=NC5=C4N=CN=C5N)[C@H](OP(=O)([O-])[O-])[C@@H]3O)[C@@H](O)[C@H]2O)=C1>>O=C(CO)[C@H](O)[C@H](O)COP(=O)([O-])[O-].NC(=O)C1=CN([C@@H]2O[C@H](COP(=O)([O-])OP(=O)([O-])OC[C@H]3O[C@@H](N4C=NC5=C4N=CN=C5N)[C@H](OP(=O)([O-])[O-])[C@@H]3O)[C@@H](O)[C@H]2O)C=CC1.[H+]
Status: approved, chemically balanced.

Enzymes curated in Swiss-Prot (6 proteins, 4 organisms):
- Haemophilus influenzae: acs1 (Q48154; experimental; PMID:10094675); bcs1 (Q48230; experimental; PMID:11305920, PMID:15362865)
- Staphylococcus aureus (strain NCTC 8325 / PS 47): tarJ (Q2G1B9; experimental; PMID:15362865); tarJ' (Q2G1C4; experimental; PMID:18556787)
- Streptococcus pneumoniae (strain ATCC BAA-255 / R6): tarJ (Q8DPI3; experimental; PMID:19074383)
- Bacillus spizizenii (strain ATCC 23059 / NRRL B-14472 / W23) (Bacillus subtilis subsp. spizizenii): tarJ (Q8RKJ0; by sequence model)

Literature: PMID:11305920, PMID:10094675, PMID:15362865, PMID:13948358, PMID:18556787, PMID:19074383

Enzyme classification: EC 1.1.1.137, ribitol-5-phosphate 2-dehydrogenase; EC 1.1.1.405, ribitol-5-phosphate 2-dehydrogenase (NADP(+))
Gene Ontology function: GO:0050256 ribitol-5-phosphate 2-dehydrogenase [NAD(P)+] activity
Cross-references: MetaCyc RIBITOL-5-PHOSPHATE-2-DEHYDROGENASE-RXN; MetaCyc RXN-18411; KEGG R01525
Rhea entry RHEA:19921.
